Propanoate metabolism in Yarrowia lipolytica
Subsystem of iYali, a genome-scale metabolic model of Yarrowia lipolytica. It holds 3 reactions and 3 genes.

reaction | equation | compartment | EC | gene rule | PMID
aconitase | 2-methylcitrate <=> (2S,3R)-3-hydroxybutane-1,2,3-tricarboxylic acid | mitochondrion | 4.2.1.79 | YALI0F02497g | 16332871
itaconate-CoA ligase (ADP-forming) | ATP + coenzyme A + itaconate <=> ADP + itaconyl-CoA + phosphate | mitochondrion | 6.2.1.5 | YALI0D04741g and YALI0E24013g | 9874242
succinate-CoA ligase (ADP-forming) | ADP + phosphate + succinyl-CoA <=> ATP + coenzyme A + succinate | mitochondrion | 6.2.1.5 | YALI0D04741g and YALI0E24013g | 9874242

Genes: YALI0F02497g, YALI0D04741g, YALI0E24013g